Activation, LXR leads to Activation, SREBP-1c
Key event relationship 177, AOP-Wiki
Upstream event: Activation, LXR
Downstream event: Activation, SREBP-1c

Part of:
- LXR activation leading to hepatic steatosis (AOP 34)